The Atx1 Copper Ion Chaparone or Transport Protein (Atx1) Family (TC 9.B.462)
============================================================

Transporter Classification Database family. Class 9: Incompletely Characterized Transport Systems; subclass 9.B: Putative transport proteins. 5 transport systems.

9.B.462.1.1  The copper interacting protein Atx1, that could be a copper chaparone protein or a copper efflux protein. It is of 70 aas with an N-terminal half that is more hydrophobic than the C-terminal half (Deng and Wang 2023).
Example: Atx1 of Chlamydomonas reinhardtii
Substrates: copper cation
Protein: Q9FYV4 - Putative copper chaperone - Chlamydomonas reinhardtii (Chlamydomonas smithii)

9.B.462.1.2  HMA domain-containing protein of 81 aas.
Example: Atx1 homolog of Glycine max (Soybean) (Glycine hispida)
Substrates: copper cation
Protein: LOC100799342 (K7LKJ0) - HMA domain-containing protein - Glycine max (Soybean)

9.B.462.1.3  Copper transport protein, ATX1, of 76 aas.
Example: ATX1 of Arabidopsis thaliana (Mouse-ear cress)
Substrates: copper cation
Protein: ATX1 (Q94BT9) - Copper transport protein ATX1 - Arabidopsis thaliana (Mouse-ear cress) - Cytoplasm

9.B.462.1.4  Copper transport protein, CCH, of 121 aa
Example: CCH of Arabidopsis thaliana
Protein: CCH (O82089) - Copper transport protein CCH - Arabidopsis thaliana (Mouse-ear cress)

9.B.462.1.5  ATOX1 (HOH1) copper chaparone/transport protein of 78 aas amd 0 TMSs. It is homologous to the N-terminal repeat sequences in Cu2+ ATPases (e.g., TC# 3.A.3.5.19; 28% identical and 51% similar). However, the proteins in this family are single domain proteins. Curcumin suppresses copper accumulation in non-small cell lung cancer by binding ATOX1 (Qin et al. 2024).
Example: ATOX1 of Homo sapiens
Substrates: copper(2+)
Protein: ATOX1 (O00244) - Copper transport protein ATOX1 - Homo sapiens (Human)